Relations between molecules in a Homo sapiens pathway from NCI Pathway Interaction Database.
Pathway Commons derived these pairs by rule from the database's reactions. Any PMIDs belong to those reactions, and may not test the pair.

- BTRC changes the state of TP63 [PMID 17965458].
- CABLES1 changes the state of TP63 [PMID 16007146, 20559324].
- NQO1 changes the state of TP63 [PMID 16007146, 20613985].
- ABL1 controls phosphorylation of TP63 [PMID 19783996].
- IKBKB controls phosphorylation of TP63 [PMID 18411264, 23589370, 33548094].
- PLK1 controls phosphorylation of TP63 [PMID 19668228].
- CDKN2A controls expression of CDKN1A [PMID 15965232, 16462763, 17965458, 19898465, 21335238]; SHH [PMID 17050669]; VDR [PMID 16462763].
- EP300 controls expression of CDKN1A [PMID 15965232, 16462763, 19898465, 20123734, 21335238].
- NOC2L controls expression of CDKN1A [PMID 15965232, 19898465, 20123734, 21335238].
- SSRP1 controls expression of CDKN1A [PMID 12374749, 19898465, 21335238]; MDM2 [PMID 12374749].
- TP63 controls expression of ADA [PMID 16410722]; AEN [PMID 20429933]; BAX [PMID 7834749, 11684014, 11932750, 14729977, 18223689, 19783996 and 3 more]; BBC3 [PMID 11463392, 11572983, 14684737, 14729977, 18676979, 19783996 and 8 more]; CDKN1A [PMID 9774969, 12374749, 15965232, 16462763, 17965458, 18037962 and 4 more]; CHUK [PMID 17093266]; CLCA2, DST [PMID 15982302]; DHRS3 [PMID 20543567]; DICER1 [PMID 20962848]; EGR2 [PMID 21042708]; EVPL, SMARCD3 [PMID 15988020]; FAS [PMID 15944736, 19615968, 23365256]; FDXR, GADD45A [PMID 18037962]; FLOT2 [PMID 18296650]; GDF15 [PMID 17637746]; GPX2 [PMID 16446369]; HBP1 [PMID 20523354]; IGFBP3 [PMID 15781645, 18087216]; ITGA3 [PMID 15361520]; ITGB4 [PMID 16715076]; JAG1 [PMID 11641404]; MDM2 [PMID 12374749, 18037962]; MFGE8 [PMID 17637751]; OGG1 [PMID 17399686]; PERP [PMID 10733530, 11932750, 14614825, 15797384, 19040420, 21285247]; PMAIP1 [PMID 11932750, 19783996]; PRKCD [PMID 16959223]; S100A2 [PMID 18388131]; SERPINB5 [PMID 15466179]; SHH, YWHAQ [PMID 17050669].
- TP63 controls expression of SPATA18 [PMID 21300779]; TFAP2C [PMID 16324689]; TP53I3 [PMID 11684014, 11919562, 14729977, 18037962]; TRAF4 [PMID 18087216]; VDR [PMID 16462763, 19622632].
- Found in complexes with one another: CDKN2A, TP63.
- Found in complexes with one another: EP300, TP63.
- Found in complexes with one another: NOC2L, TP63.
- Found in complexes with one another: SP1, TP63.
- Found in complexes with one another: SSRP1, TP63.

Genes (51): ABL1, ADA, AEN, BAX, BBC3, BTRC, CABLES1, CDKN1A, CDKN2A, CHUK, CLCA2, DHRS3, DICER1, DST, EGR2, EP300, EVPL, FAS, FDXR, FLOT2, GADD45A, GDF15, GPX2, HBP1, IGFBP3, IKBKB, ITGA3, ITGB4, JAG1, MDM2, MFGE8, NOC2L, NQO1, OGG1, PERP, PLK1, PMAIP1, PRKCD, S100A2, SERPINB5, SHH, SMARCD3, SP1, SPATA18, SSRP1, TFAP2C, TP53I3, TP63, TRAF4, VDR, YWHAQ

Pathway: Validated transcriptional targets of TAp63 isoforms